microRNA: mmu-miR-712-5p
Species: Mus musculus
Database: miRTarBase
Content: experimentally tested microRNA to target interactions; genes are those of the organism named

Weak evidence from HITS-CLIP, PMID 19536157 (1):
Mylip

Weak evidence from HITS-CLIP, PMID 21258322 (26):
Fgf5, Colec12, Bco1, Lhx5, Adgrf5, Sox9, Gda, Nfib, Erg, Zfp994, Bcat1, Pappa, Tango6, Dbt, Nol3, Eif2ak2, Amy2a4, Amy2a2, Msx2, Fstl5, Amy2a3, Dcaf12l2, H2-M2, Elf4, Tifab,
Prkag3

Weak evidence from HITS-CLIP, PMID 23142080 (6):
- Cacnb4 (calcium channel, voltage-dependent, beta 4 subunit)
- Gpr35 (G protein-coupled receptor 35)
- Hao1 (hydroxyacid oxidase 1, liver)
- Or10ad1 (olfactory receptor family 10 subfamily AD member 1)
- Tbc1d5 (TBC1 domain family, member 5)
- Thrb (thyroid hormone receptor beta)

Weak evidence from HITS-CLIP, PMID 23597149 (17):
Adgrg2, Atp1a2, Dnal1, F10, Katnal1, Lpl, Pcyt1b, Pgm2l1, Pigr, Prkce, Ptprn2, Rgs7bp, Rnf144a, Scfd2, Slc17a8, Tmem130, Tnfsf15

Weak evidence from HITS-CLIP, PMID 25083871 (6):
- Bcl6 (B cell leukemia/lymphoma 6)
- Loxl2 (lysyl oxidase-like 2)
- Samtor (S-adenosylmethionine sensor upstream of mTORC1)
- Slc35a1 (solute carrier family 35 (CMP-sialic acid transporter), member 1)
- Xpo7 (exportin 7)
- Yme1l1 (YME1-like 1 (S. cerevisiae))
